MNXR197511: reaction in the MetaNetX namespace

Reaction: acetyl-CoA (MNXM1104266) + dithioholothin (MNXM163358) = dithioholomycin (MNXM1368589) + CoA (MNXM727276)
Mass and charge balanced.
Compounds:
- acetyl-CoA (MNXM1104266; chebi:57288), C23H34N7O17P3S, charge -4, SMILES CC(=O)SCCNC(=O)CCNC(=O)[C@H](O)C(C)(C)COP(=O)([O-])OP(=O)([O-])OC[C@H]1O[C@@H](N2C=NC3=C2N=CN=C3N)[C@H](O)[C@@H]1OP(=O)([O-])[O-]
- dithioholothin (MNXM163358; metacycM:CPD-18198), C5H6N2OS2, charge 0, SMILES NC1=C(S)/C(=C\S)NC1=O
- dithioholomycin (MNXM1368589; metacycM:CPD-18199), C7H8N2O2S2, charge 0, SMILES CC(=O)NC1=C(S)/C(=C\S)NC1=O
- CoA (MNXM727276; chebi:57287), C21H32N7O16P3S, charge -4, SMILES CC(C)(COP(=O)([O-])OP(=O)([O-])OC[C@H]1O[C@@H](N2C=NC3=C2N=CN=C3N)[C@H](O)[C@@H]1OP(=O)([O-])[O-])[C@@H](O)C(=O)NCCC(=O)NCCS
EC numbers: 2.3.1

The same reaction in each source database:
- MetaCyc RXN-16879: acetyl-CoA + dithioholothin => dithioholomycin + coenzyme A
